spermine and spermidine degradation III

Organisms with evidence: Arabidopsis thaliana col
Source: MetaCyc

Reactions in order:
1. spermine + oxygen + H2O => spermidine + 3-aminopropanal + hydrogen peroxide (EC 1.5.3.17, 1.5.3.16; RXN-9015)
   enzyme: spermine oxidase [Arabidopsis thaliana], encoded by PAO1 (At5g13700); cofactors: FAD; located in peroxisome
   enzyme: spermine oxidase [Arabidopsis thaliana], encoded by PAO4 (At1g65840); located in peroxisome
   enzyme: spermine oxidase [Homo sapiens], encoded by SMOX (UNQ3039/PRO9854)
   enzyme: spermine oxidase [Arabidopsis thaliana], encoded by PAO3 (At3g59050); cofactors: FAD; inhibited by putrescine, aminoguanidinium, guazatine; located in peroxisome
   enzyme: spermine oxidase [Saccharomyces cerevisiae], encoded by FMS1 (YMR020W); cofactors: FAD
2. spermidine + oxygen + H2O => putrescine + 3-aminopropanal + hydrogen peroxide (EC 1.5.3.17; RXN-12089)
   enzyme: spermidine oxidase [Arabidopsis thaliana], encoded by PAO3 (At3g59050); cofactors: FAD; inhibited by guazatine, putrescine, aminoguanidinium; located in peroxisome

Genes (5): PAO1, PAO4, SMOX, PAO3, FMS1

Identifier: PWY-6441
Synonyms: polyamine degradation III
Pathway class: Spermine and Spermidine Degradation
Expected taxonomic range: Viridiplantae
References: PMID 16406305, 18703589, 18583528, 16778015

Summary:
General Background

Polyamines are widespread in both prokaryotes and eukaryotes, with spermine, spermidine, and putrescine being the most abundant ones. Polyamines play important roles in cell growth and differentiation, in responses to abiotic stress such as potassium deficiency, osmotic shock, drought and salt stress, and in plant-pathogen interactions.

In plants, polyamines can be degraded via two routes, the so-called terminal catabolic pathway and the back-conversion pathway. In both cases, H2O2 was produced as a by-product. In the terminal catabolic pathway, plant apoplastic polyamine oxidases (PAOs) oxidize spermine and spermidine to 1,3-diaminopropane, H2O2 and the corresponding aminoaldehydes. These compounds cannot be converted directly to other polyamines. Therefore, this route is referred to as the terminal catabolic pathway [PMID 16406305]. In the back-conversion pathway, polyamines are interconverted. The peroxisome-localized PAOs oxidize spermine to spermidine, and consequently oxidize spermidine to putrescine [PMID 18583528]. Putrescine can be further degraded by putrescine oxidase (see putrescine degradation IV).

About This Pathway

In the back-conversion pathway, unlike in mammals where acetyl-derivatives of spermine and spemidine are the best substrates of PAOs, the plant PAOs characterized so far act much better on spermine and/or spermidine than their acetyl-derivatives [PMID 18583528, 18703589, 16778015].
